Off state (left): In the absence of Sonic Hedgehog (SHH) ligand, Ptch inhibits signal transduction by SMO
SHH Signaling Pathway Drives Pediatric Bone Sarcoma Progression. Frédéric Lézot, et al. Cells. 2020 Mar;9(3):536. PMC7140443, Figure 1

Off state (left): In the absence of Sonic Hedgehog (SHH) ligand, Ptch inhibits signal transduction by SMO. Gli canonical SHH signaling pathway proteins are sequestered in the cytoplasm by interaction with Sufu. Therefore, the expression of SHH signaling targets turns off. On state (right): In the presence of ligand, SHH binds to Ptch and, therefore, induces the translocation of SMO to the primary cilium, a subcellular compartment essential for signal transduction to the positive forms of Gli proteins. Gli proteins accumulate into the nucleus and activate target genes transcription.

Text mining of the figure suggests these Homo sapiens genes: SHH, PTCH1, SMO, SUFU, GLI1, MYC, SOX2, NANOG
